Text mining of the figure suggests these Homo sapiens genes: ULBP1, ULBP2, ULBP3, MICB, MICA, GRB2, VAV1

Caption: A simplified overview of NK cell activation by the NKG2D pathway. NKG2D upon binding to its specific ligands, MICA/B or ULBPs, associates with adaptor protein DAP10, which is responsible for transducing intracellular activating signaling. NK cell activation depends on the co-engagement of specific activating receptors, such as NKG2D and 2B4, or NKG2D and DNAM-1. These co-engagements induce activation of SLP-76, resulting in Vav1-dependent activation of ERK. Once activated, ERK activates NF-κB or inhibits GSK-3β. NKG2D or DNAM-1 activates another signaling cascade through PI3K and AKT, resulting in GSK-3β inhibition and NF-κB activation. Activation of NF-κB leads to cytokine production and cytolysis of target cells by granzymes and perforins.
Paper: The Role of GSK-3 in Cancer Immunotherapy: GSK-3 Inhibitors as a New Frontier in Cancer Treatment. Giuseppa Augello, et al. Cells. 2020 Jun;9(6):1427. PMC7348946, F1
Pathway figure: Simplified overview of NK cell activation by the NKG2D pathway
